GDA (Homo sapiens): relations recorded in Recon X
Pathway Commons derived these pairs by rule from the database's reactions. Any PMIDs belong to those reactions, and may not test the pair.

GDA catalyses a step that follows the step catalysed by PNP [PMID 114517, 2104852, 2372926, 3029074, 3966794, 6087295 and 5 more]; SLC29A2 [PMID 10075721, 12006583, 12838422].
GDA catalyses a step that precedes the step catalysed by AKR1A1 [PMID 10075721, 12009299, 12669231]; AKR1B1 [PMID 10075721, 12009299, 12669231]; CTPS1 [PMID 10075721]; DCTD [PMID 7642519, 7685356, 10075721]; GLUL [PMID 2372926, 3966794, 8551033, 9359847, 10075721, 16267323 and 3 more]; HIBCH [PMID 3888072, 10075721]; HMGCS1 [PMID 1643670, 8343533, 10075721, 16087479, 16756494, 18600557]; HMGCS2 [PMID 1643670, 8343533, 10075721, 16087479, 16756494, 18600557]; LGSN [PMID 10075721]; PNP [PMID 6087295, 9305963, 10075721]; PNPO [PMID 6380540, 10075721]; RHBG [PMID 1417776, 8595899, 10075721, 10444453, 11024028, 12920597 and 2 more]; SLC12A1 [PMID 7629105, 8640224, 10075721, 10617769, 12657561, 12739168]; SLC12A4 [PMID 8663127, 10075721, 10187864, 10347194, 10600773, 12657561 and 1 more]; SLC12A6 [PMID 8663127, 10075721, 10187864, 10347194, 10600773, 12657561 and 1 more]; SLC12A7 [PMID 8663127, 10075721, 10187864, 10347194, 10600773, 12657561 and 1 more]; SLC24A2 [PMID 9478004, 10075721, 10484410, 10662833, 11294880, 12379639 and 1 more]; SLC9A1 [PMID 2536298, 2581505, 7631746, 8199403, 8595899, 10075721 and 2 more]; SLC9A2 [PMID 2536298, 2581505, 7631746, 8199403, 8595899, 10075721 and 2 more]; SLC9A3 [PMID 2536298, 2581505, 7631746, 8199403, 8595899, 10075721 and 2 more].
GDA controls consumption of guanine [PMID 2372926, 3966794, 10075721, 19470646].
GDA controls production of 9H-xanthine [PMID 2372926, 3966794, 10075721, 19470646]; ammonium [PMID 2372926, 3966794, 10075721, 19470646, 20023034].